Organisms with evidence: Escherichia coli str. K-12 substr. MG1655, Pseudomonas putida KT2440, Cucumis sativus, Homo sapiens, Ectopseudomonas oleovorans, Candida albicans SC5314, Saccharomyces cerevisiae, Arabidopsis thaliana
Source: MetaCyc

Steps:
1. a 2,3,4-saturated (3R)-3-hydroxyacyl-CoA <=> a 2,3,4-saturated (3S)-3-hydroxyacyl-CoA (EC 5.1.2.3)
   enzyme: 3-hydroxybutyryl-CoA epimerase [Escherichia coli], encoded by fadJ (b2341); located in cytosol
   enzyme: 3-hydroxyacyl-CoA epimerase [Pseudomonas putida], encoded by fadB (PP_2136)
   enzyme: 3-hydroxyacyl-CoA epimerase, gene not recorded (protein multifunctional protein MFP I)
   enzyme: 3-hydroxybutyryl-CoA epimerase [Escherichia coli], encoded by fadB (b3846); inhibited by tris-hydrochloride, iodoacetamide
   enzyme: 3-hydroxybutyryl-CoA epimerase [Cucumis sativus], encoded by MFP-a; located in peroxisome
2. a 2,3,4-saturated (3R)-3-hydroxyacyl-CoA <=> a (2E)-2-enoyl-CoA + H2O (EC 4.2.1.119)
   enzyme: enoyl-CoA hydratase [Homo sapiens], encoded by HSD17B4 (P51659); located in peroxisome
   enzyme: D-3-hydroxyacyl-CoA hydro-lyase, gene not recorded
   enzyme: (R)-specific enoyl-CoA hydratase [Pseudomonas oleovorans], encoded by phaJ1 (Q8KY19)
   enzyme: D-specific enoyl-CoA hydratase [Candida albicans SC5314], encoded by FOX2 (A0A1D8PJ13); located in peroxisome
   enzyme: trans-2-enoyl-CoA hydratase 2 [Saccharomyces cerevisiae], encoded by FOX2 (YKR009C)
3. a (2E,4Z)-dienoyl-CoA + NADPH + H+ => a (3E)-3-enoyl-CoA + NADP+ (EC 1.3.1.124)
   enzyme: 2,4-dienoyl-CoA reductase, gene not recorded
   enzyme: 2,4-dienoyl-CoA reductase [Saccharomyces cerevisiae], encoded by SPS19 (YNL202W)
4. a (3E)-3-enoyl-CoA <=> a (2E)-2-enoyl-CoA (EC 5.3.3.8)
   enzyme: delta3, delta2-enoyl-CoA isomerase [Arabidopsis thaliana], encoded by ECI2 (At4g14430), ECI1 (At1g65520), ECI3 (At4g14440)
   enzyme: trans-enoyl-CoA isomerase, gene not recorded (protein MFP a)
   enzyme: d3,d2-Enoyl-CoA Isomerase [Saccharomyces cerevisiae], encoded by ECI1 (YLR284C)
   enzyme: enoyl-CoA isomerase [Homo sapiens], encoded by ECI2 (O75521); located in peroxisome
   enzyme: trans-enoyl-CoA isomerase [Cucumis sativus], encoded by MFP-a; located in peroxisome
5. a (2E)-2-enoyl-CoA + H2O <=> a 2,3,4-saturated (3S)-3-hydroxyacyl-CoA (EC 4.2.1.17)
   enzyme: enoyl-CoA hydratase [Escherichia coli], encoded by fadB (b3846); inhibited by tris-hydrochloride, iodoacetamide
   enzyme: Enoyl-CoA hydratase, mitochondrial [Homo sapiens], encoded by ECHS1 (P30084); located in mitochondrion
   enzyme: enoyl-CoA hydratase [Homo sapiens], encoded by EHHADH (Q08426); located in peroxisome
   enzyme: (3S)-3-hydroxyacyl-CoA hydro-lyase, gene not recorded (protein multifunctional protein MFP II)
   enzyme: enoyl-CoA hydratase [Arabidopsis thaliana], encoded by AIM1 (At4g29010)
   enzyme: 2-enoyl-CoA hydratase, gene not recorded (protein multifunctional protein MFP III)
   enzyme: enoyl-CoA hydratase [Pseudomonas putida], encoded by fadB (PP_2136)
   enzyme: enoyl-CoA hydratase [Escherichia coli], encoded by fadJ (b2341); located in cytosol
   enzyme: enoyl-CoA hydratase [Cucumis sativus], encoded by MFP-a; located in peroxisome
   follows step 2

Genes (13): fadJ, fadB, MFP-a, HSD17B4, phaJ1, FOX2, SPS19, ECI2, ECI1, ECI3, ECHS1, EHHADH, AIM1

This is the pathway fatty acid β-oxidation IV (unsaturated, even number)

Identifier: PWY-5138
Synonyms: fatty acid β-oxidation IV (unsaturated, even number); unsaturated, even numbered fatty acid β-oxidation
Pathway class: Fatty Acid Degradation
Expected taxonomic range: Viridiplantae
